Pathway: lipoprotein biosynthesis (signal peptide cleavage)
Organism: Pseudomonas aeruginosa (strain UCBPP-PA14)

Class: Protein modification

Member: Lipoprotein signal peptidase, gene lspA (PA14_60360), UniProt Q02GB8, EC 3.4.23.36
  Release of signal peptides from bacterial membrane prolipoproteins. Hydrolyzes -Xaa-Yaa-Zaa-|-(S,diacylglyceryl)Cys-, in which Xaa is hydrophobic (preferably Leu), and Yaa (Ala or Ser) and Zaa (Gly or Ala) have small, neutral side chains.
  Location: Cell inner membrane; Multi-pass membrane protein
  Evidence for the pathway: by sequence model
